Drug: Levopropoxyphene napsylate (USAN)
KEGG drug D04718

## Properties
- Formula: C22H29NO2. C10H8O3S. H2O
- Exact mass: 565.2498
- Mol weight: 565.72

## Efficacy
- Antitussive

## Cross-references
- CAS: 55557-30-7
- PubChem: 47206543
- ChEBI: 51176
- LigandBox: D04718
